Compound: 2-Nitronaphthalene
KEGG compound C19474

[Properties]
  Formula: C10H7NO2
  Exact mass: 173.0477
  Mol weight: 173.17

[Cross-references]
  CAS: 581-89-5
  PubChem: 124490146
